A KEGG ortholog group

Reactions catalysed
- Prostaglandin F2alpha + NADP+ <=> Prostaglandin E2 + NADPH + H+ (R02581)
- 4-(N-Nitrosomethylamino)-1-(3-pyridyl)-1-butanone + NADPH + H+ <=> 4-(Methylnitrosamino)-1-(3-pyridyl)-1-butanol + NADP+ (R09420)

Pathways
- Arachidonic acid metabolism (map00590)
- Metabolism of xenobiotics by cytochrome P450 (map00980)
- Metabolic pathways (map01100)

Functional classification
- Enzymes > 1. Oxidoreductases > 1.1  Acting on the CH-OH group of donors > 1.1.1  With NAD+ or NADP+ as acceptor > 1.1.1.184  carbonyl reductase (NADPH)

This ortholog is carbonyl reductase 3.
KEGG ortholog K00084
Symbol: CBR3
EC: 1.1.1.184

Genes in model organisms
- Homo sapiens (human): CBR3
- Mus musculus (house mouse): Cbr3
- Rattus norvegicus (rat): Cbr3

Cross-references
- GO: 0004090

References
- Lakhman SS et al. Functional significance of a natural allelic variant of human carbonyl reductase 3 (CBR3). Drug Metab Dispos 33:254-7 (2005) doi:10.1124/dmd.104.002006
